# EBNA1+UBB
Organism: Homo sapiens
Identifier: complex of P03211_P0CG47

Regulation collected from pathway and interaction resources:
- ADRM1+PSMA1+PSMA2+PSMA3+PSMA4+PSMA5+PSMA6+PSMA7+PSMB1+PSMB2+PSMB3+PSMB4+PSMB5+PSMB6+PSMB7+PSMC1+PSMC2+PSMC3+PSMC4+PSMC5+PSMC6+PSMD1+PSMD11+PSMD12+PSMD13+PSMD14+PSMD2+PSMD3+PSMD4+PSMD6+PSMD7+PSMD8+SEM1 complex inhibits EBNA1+UBB [SIGNOR; PMID 15571818]